Protein: EGLN1 (egl-9 family hypoxia inducible factor 1)
Organism: Homo sapiens
Source: PhosphoSitePlus regulatory sites
Protein type: EC 1.14.11.29; Oxidoreductase
UniProt: Q9GZT9

Modified sites with a known effect (5):
- S61 phosphorylation: HKLVCQGsEGALGHG | function: enzymatic activity, inhibited | process: signaling pathway regulation | note: regulates PHD2/HIFa/hepcidin/ferroportin signalling | PMID 35538889
- S125 phosphorylation: ADPAAAAsPCRAAAG | function: protein degradation; enzymatic activity, induced | process: cell growth, inhibited; apoptosis, induced; transcription, inhibited | note: HIF1a degradation; induces HIF1 degradation | PMID 28199842; 34339019
- S136 phosphorylation: AAAGGQGsAVAAEAE | function: enzymatic activity, inhibited | process: signaling pathway regulation | note: regulates PHD2/HIFa/hepcidin/ferroportin signalling | PMID 35538889
- K297 monomethylation: YKINGRTkAMVACYP | function: enzymatic activity, inhibited | process: cell growth, induced; signaling pathway regulation | note: K297 methylation attenuates its effect on HIF1a-mediated hypoxia signaling; the prolyl hydroxylase activity of EGLN1 is inhibited | PMID 35452683
- T405 phosphorylation: RAKVKYLtGEKGVRV | function: molecular association, regulation; protein conformation | protein binding: HIF1A (induced) | PMID 36902141
